A KEGG ortholog group

## Functional classification
* KEGG Orthology (KO) > Brite Hierarchies > Protein families: genetic information processing > Transfer RNA biogenesis
* Transfer RNA biogenesis > Prokaryotic type > tRNA modification factors > KEOPS/EKC complex

This ortholog is KEOPS complex subunit Pcc1.
KEGG ortholog K09741
Symbol: pcc1

## Cross-references
* COG: COG2892

## References
* Perrochia L et al. In vitro biosynthesis of a universal t6A tRNA modification in Archaea and Eukarya. Nucleic Acids Res 41:1953-64 (2013) PMID:23258706
